# Drug Groups (part 5 of 10)
KEGG BRITE hierarchy br08330

Neuropsychiatric agent:
    D01408 Flurazepam hydrochloride
  D00531 Nitrazepam
  D01230 Flunitrazepam
  D00311 Estazolam
  D00387 Triazolam
  D01657 Lormetazepam
  D00370 Temazepam
  DG00920 Midazolam
    D00550 Midazolam
    D00696 Midazolam hydrochloride
    D05028 Midazolam maleate
  D01744 Brotizolam
  D00457 Quazepam
  DG00921 Loprazolam
    D07326 Loprazolam
    D08145 Loprazolam mesilate
  DG03105 Remimazolam
    D11788 Remimazolam
    D10194 Remimazolam besylate
  D01593 Nimetazepam
  D00532 Glutethimide
  D01372 Zopiclone
  DG00922 Zolpidem
    D08690 Zolpidem
    D00706 Zolpidem tartrate
  D02624 Eszopiclone
  D00557 Methaqualone
  DG01307 Rilmazafone
    D08481 Rilmazafone
    D01564 Rilmazafone hydrochloride hydrate
  DG01377 Thiamylal
    D06106 Thiamylal
    D00713 Thiamylal sodium
  D01278 Oxazolam
  D01758 Haloxazolam
  D01286 Flutazolam
  D01279 Flutoprazepam
  D02616 Pagoclone
  D02833 Alpidem
  D03155 Bretazenil
  D03737 Dextofisopam
  D04282 Gaboxadol
  D04721 Levotofisopam
  D07784 Delorazepam
  D12449 Cipepofol
DG01914 Anxiolytics, benzodiazepine derivatives
  D00293 Diazepam
  DG00908 Chlordiazepoxide
    D00267 Chlordiazepoxide
    D00693 Chlordiazepoxide hydrochloride
  DG00909 Medazepam
    D01292 Medazepam
    D04882 Medazepam hydrochloride
  D00464 Oxazepam
  DG01218 Clorazepic acid
    C06921 Clorazepate
    D00694 Clorazepate dipotassium
    D03562 Clorazepate monopotassium
  D00365 Lorazepam
  DG00911 Adinazolam
    D02770 Adinazolam
    D02771 Adinazolam mesylate
  D01245 Bromazepam
  D01253 Clobazam
  D04650 Ketazolam
  D00470 Prazepam
  D00225 Alprazolam
  D00338 Halazepam
  D07314 Pinazepam
  D07315 Camazepam
  D08283 Nordazepam
  D01354 Fludiazepam
  D01293 Ethyl loflazepate
  D01514 Etizolam
  D01328 Clotiazepam
  D01268 Cloxazolam
  D01254 Tofisopam
  D03083 Bentazepam
  D01316 Mexazolam
  D01278 Oxazolam
  D01286 Flutazolam
  D01279 Flutoprazepam
  D03737 Dextofisopam
  D04721 Levotofisopam
  D05942 Sulazepam
  D06231 Triflubazam
  D07784 Delorazepam
DG02007 Antianxiety, carbamate derivatives
  D00376 Meprobamate
  D07317 Emylcamate
  D01807 Mebutamate
DG01560 Sigma receptor agonist
  DG00930 Opipramol
    D08297 Opipramol
    D01477 Opipramol hydrochloride
  D04502 Igmesine hydrochloride
DG02030 Anesthetics
  DG02027 General anesthetics
    DG02028 Inhalational anaesthetics
      D01772 Ether
      DG01994 Halogenated hydrocarbons
        D00542 Halothane
        D00543 Enflurane
        D00545 Isoflurane
        D00546 Desflurane
        D00547 Sevoflurane
        D00544 Methoxyflurane
        D02812 Aliflurane
        D04237 Fluroxene
        D05208 Norflurane
        D05745 Roflurane
        D06055 Teflurane
      D00102 Nitrous oxide
      D03841 Nitrous oxide and oxygen
    DG02025 Barbiturate anesthetics
      DG00789 Methohexital
        D04985 Methohexital
        D00712 Methohexital sodium
      D01071 Hexobarbital
      DG00790 Thiopental
        C07521 Thiopental
        D00714 Thiopental sodium
      DG01377 Thiamylal
        D06106 Thiamylal
        D00713 Thiamylal sodium
    DG02026 Opioid anesthetics
      DG00791 Fentanyl
        D00320 Fentanyl
        D01399 Fentanyl citrate
        D10811 Fentanyl hydrochloride
      DG00792 Alfentanil
        D07122 Alfentanil
        D00835 Alfentanil hydrochloride
      DG00793 Sufentanil
        D05938 Sufentanil
        D00845 Sufentanil citrate
      D02611 Phenoperidine
      DG00794 Anileridine
        D02941 Anileridine
        D02942 Anileridine hydrochloride
      DG00795 Remifentanil
        D08473 Remifentanil
        D01177 Remifentanil hydrochloride
      D03852 Droperidol and fentanyl citrate
    DG00796 Ketamine
      D08098 Ketamine
      D00711 Ketamine hydrochloride
    D05626 Propanidid
    D07282 Alfaxalone
    D00548 Etomidate
    DG00797 Propofol
      D00549 Propofol
      D04257 Fospropofol disodium
    DG00798 Hydroxybutyric acid
      C00989 4-Hydroxybutanoic acid
      D05866 Sodium oxybate
  DG01675 Local anesthetic
    DG01674 Esterified local anesthetic
      C17723 Metabutethamine
      DG00298 Procaine
        D08422 Procaine
        D00740 Procaine hydrochloride
      DG00296 Tetracaine
        D00551 Tetracaine
        D00741 Tetracaine hydrochloride
      DG00800 Chloroprocaine
        D07678 Chloroprocaine
        D00732 Chloroprocaine hydrochloride
      DG00808 Cocaine
        D00110 Cocaine
        D02182 Cocaine hydrochloride
      DG00379 Aminobenzoic acid
        D02456 Aminobenzoic acid
        D00552 Benzocaine
        D02906 Aminobenzoate potassium
        D02907 Aminobenzoate sodium
    DG01673 Amide type local anesthetic
      DG00801 Bupivacaine
        D07552 Bupivacaine
        D01450 Bupivacaine hydrochloride
      DG00196 Lidocaine
        D00358 Lidocaine
        D02086 Lidocaine hydrochloride
        D08127 Lidocaine hydrochloride monohydrate
      DG00802 Mepivacaine
        D08181 Mepivacaine
        D00738 Mepivacaine hydrochloride
      DG00803 Prilocaine
        D00553 Prilocaine
        D01243 Prilocaine hydrochloride
      D07284 Butanilicaine
      DG00297 Dibucaine
        D00733 Dibucaine
        D02220 Dibucaine hydrochloride
      DG00804 Etidocaine
        D04095 Etidocaine
        D00737 Etidocaine hydrochloride
      DG00805 Articaine
        D07468 Articaine
        D02991 Articaine hydrochloride
      DG00806 Ropivacaine
        D08490 Ropivacaine
        D04048 Ropivacaine hydrochloride
      DG00807 Levobupivacaine
        D08116 Levobupivacaine
        D01287 Levobupivacaine hydrochloride
      DG00299 Oxetacaine
        D01152 Oxethazaine
        D08311 Oxetacaine hydrochloride
      DG01546 Trimecaine
        D08640 Trimecaine
        D08641 Trimecaine hydrochloride
      D01878 Tolycaine hydrochloride
      D03719 Dexivacaine
      D05665 Pyrrocaine
      D05743 Rodocaine
    D04088 Ethyl chloride
    DG00809 Dyclonine
      D07881 Dyclonine
      D00735 Dyclonine hydrochloride
    DG00301 Phenol
      D00033 Phenol
      D06534 Phenolated water
    D00250 Capsaicin
    DG00392 Oxybuprocaine
      D08319 Oxybuprocaine
      D01768 Benoxinate hydrochloride
    DG01145 Proxymetacaine
      D08448 Proxymetacaine
      D02098 Proparacaine hydrochloride
    D01967 p-Butylaminobenzoyldiethylaminoethyl hydrochloride
DG01478 Dopamine antagonist
  DG01474 Dopamine D2-receptor antagonist
    DG00055 Metoclopramide
      D00726 Metoclopramide
      D02213 Metoclopramide hydrochloride
      D05008 Metoclopramide hydrochloride
    DG00057 Domperidone
      D01745 Domperidone
      D07868 Domperidone maleate
    D07101 Bromopride
    DG00058 Alizapride
      D07102 Alizapride
      D07563 Alizapride hydrochloride
    DG00059 Clebopride
      D03534 Clebopride
      D01742 Clebopride malate
    D05010 Metopimazine
    DG00867 Chlorpromazine
      D00270 Chlorpromazine
      D00789 Chlorpromazine hydrochloride
      D03274 Chlorpromazine hibenzate
      D04034 Chlorpromazine phenolphthalinate
      D09819 Chlorpromazine tannate
    DG00868 Levomepromazine
      D00403 Methotrimeprazine
      D01520 Levomepromazine hydrochloride
      D02248 Levomepromazine maleate
    DG00869 Promazine
      D08430 Promazine
      D00797 Promazine hydrochloride
    DG00871 Triflupromazine
      D00390 Triflupromazine
      D00800 Triflupromazine hydrochloride
    DG00874 Fluphenazine
      D07977 Fluphenazine
      D00791 Fluphenazine hydrochloride
      D00792 Fluphenazine enanthate
      D00793 Fluphenazine decanoate
      D02163 Fluphenazine maleate
    DG00875 Perphenazine
      D00503 Perphenazine
      D02037 Perphenazine maleate
      D04038 Perphenazine fendizoate
      D04965 Perphenazine hydrochloride
      D08341 Perphenazine decanoate
      D08342 Perphenazine enantate
    DG00876 Prochlorperazine
      D00493 Prochlorperazine
      D00479 Prochlorperazine maleate
      D02022 Prochlorperazine mesilate
      D02609 Prochlorperazine edisylate
    DG00877 Trifluoperazine
      D08636 Trifluoperazine
      D00799 Trifluoperazine hydrochloride
      D01448 Trifluoperazine maleate
    DG00879 Thioproperazine
      D08585 Thioproperazine
      D01447 Thioproperazine mesilate
    D01485 Propericiazine
    DG00882 Thioridazine
      D00373 Thioridazine
      D00798 Thioridazine hydrochloride
    DG00885 Haloperidol
      D00136 Haloperidol
      D01898 Haloperidol decanoate
      D08035 Haloperidol lactate
    DG00886 Trifluperidol
      D02625 Trifluperidol
      D08637 Trifluperidol hydrochloride
    DG00888 Moperone
      D02623 Moperone
      D01105 Moperone hydrochloride
    DG00889 Pipamperone
      D02622 Pipamperone
      D01482 Pipamperone hydrochloride
    DG00890 Bromperidol
      D01101 Bromperidol
      D02626 Bromperidol decanoate
    D00308 Droperidol
    DG00891 Molindone
      D08226 Molindone
      D00796 Molindone hydrochloride
    D00561 Sertindole
    DG00892 Ziprasidone
      D08687 Ziprasidone
      D01939 Ziprasidone hydrochloride
      D02100 Ziprasidone mesylate
    DG00897 Loxapine
      D02340 Loxapine
      D00794 Loxapine succinate
      D08148 Loxapine hydrochloride
    DG00899 Quetiapine
      D08456 Quetiapine
      D00458 Quetiapine fumarate
    DG03100 Asenapine
      D11769 Asenapine
      D02995 Asenapine maleate
    D01226 Sulpiride
    DG00900 Sultopride
      D08549 Sultopride
      D02208 Sultopride hydrochloride
    DG00901 Tiapride
      D08590 Tiapride
      D01522 Tiapride hydrochloride
    DG00902 Remoxipride
      D02682 Remoxipride
      D02683 Remoxipride hydrochloride
    D07312 Levosulpiride
    D00426 Risperidone
    DG00905 Mosapramine
      D08235 Mosapramine
      D01548 Mosapramine hydrochloride
    D01321 Zotepine
    DG00907 Paliperidone
      D05339 Paliperidone
      D05340 Paliperidone palmitate
    D02666 Iloperidone
    DG01305 Cariprazine
      D09997 Cariprazine
      D09876 Cariprazine hydrochloride
    DG00930 Opipramol
      D08297 Opipramol
      D01477 Opipramol hydrochloride
    DG01313 Clocapramine
      D07718 Clocapramine
      D02371 Clocapramine hydrochloride hydrate
    D01051 Spiperone
    D01468 Nemonapride
    D02035 Timiperone
    D02372 Perospirone hydrochloride hydrate
    DG01304 Bifeprunox
      D06566 Bifeprunox
      D06567 Bifeprunox mesylate
    D02605 Methoxypromazine maleate
    D02645 Carvotroline hydrochloride
    D02670 Mazapertine succinate
    D02681 Piquindone hydrochloride
    D02688 Tiospirone hydrochloride
    D13099 Milsaperidone
  DG01476 Dopamine D4-receptor antagonist
    D00283 Clozapine
    D02656 Fananserin
    D05891 Sonepiprazole mesylate
  DG00893 Flupentixol
    D01044 Flupentixol
    D02236 Flupentixol dihydrochloride
    D07976 Flupentixol decanoate
  D02613 Clopenthixol
  DG00894 Chlorprothixene
    D00790 Chlorprothixene
    D02162 Chlorprothixene hydrochloride
    D07686 Chlorprothixene acetate
    D07687 Chlorprothixene citrate
  DG00895 Tiotixene
    D00374 Thiothixene
    D02612 Thiothixene hydrochloride
  DG00896 Zuclopenthixol
    D03556 Zuclopenthixol
    D08691 Zuclopenthixol acetate
    D08692 Zuclopenthixol decanoate
    D08693 Zuclopenthixol dihydrochloride
  DG00898 Olanzapine
    D00454 Olanzapine
    D06623 Olanzapine pamoate
  D01176 Blonanserin
  D02641 Butaclamol hydrochloride
  D02676 Oxiperomide
  D03937 Ecopipam hydrochloride
DG01491 Muscarinic cholinergic receptor antagonist
  DG00026 Pirenzepine
    D08389 Pirenzepine
    D01297 Pirenzepine hydrochloride
    D05276 Pirenzepine hydrochloride hydrate
  DG00029 Oxyphencyclimine
    D08325 Oxyphencyclimine
    D01006 Oxyphencyclimine hydrochloride
  D07076 Camylofin
  DG00030 Mebeverine
    D08160 Mebeverine
    D04868 Mebeverine hydrochloride
  DG00032 Dicycloverine
    D07820 Dicycloverine
    D00717 Dicyclomine hydrochloride
  DG00033 Dihexyverine
    D07821 Dihexyverine
    D03824 Dihexyverine hydrochloride
  DG00034 Piperidolate
    D08382 Piperidolate
    D01165 Piperidolate hydrochloride
  DG00035 Propantheline
    C07506 Propantheline
    D00481 Propantheline bromide
  DG00036 Methantheline
    C07849 Methantheline
    D00721 Methanthelinium bromide
  DG00037 Tridihexethyl
    C07861 Tridihexethyl
    D00723 Tridihexethyl chloride
  DG00038 Isopropamide
    C07055 Isopropamide
    D01005 Isopropamide iodide
  DG00039 Hexocyclium
    C07811 Hexocyclium
    D01003 Hexocyclium metilsulfate
  DG00040 Mepenzolate
    C07818 Mepenzolate
    D00720 Mepenzolate bromide
  DG01254 Tiemonium
    D01201 Tiemonium iodide
    D08595 Tiemonium methylsulfate
  D01377 Prifinium bromide
  DG00041 Timepidium bromide
    C12768 Timepidium bromide
    D02535 Timepidium bromide hydrate
  D01538 Valethamate bromide
  DG00052 Atropine
    D00113 Atropine
    D02069 Atropine sulfate
  DG00053 Hyoscyamine
    D00147 Hyoscyamine
    D00719 Hyoscyamine sulfate
    D01648 Hyoscyamine methylbromide
    D04479 Hyoscyamine hydrobromide
  D01451 Scopolamine butylbromide
  DG01242 Methylatropine
    D01077 Methylatropine nitrate
    D03814 Atropine methylbromide
  D01976 N-Methylscopolamine methylsulfate
  D07951 Fentonium bromide
  D07099 Cimetropium bromide
  D08838 Acotiamide hydrochloride
  DG00065 Scopolamine
    D00138 Scopolamine
    D02071 Scopolamine hydrobromide
  DG02467 Glycopyrronium
    D10938 Glycopyrronium
    D00540 Glycopyrrolate
    D10939 Glycopyrronium tosylate
  D10989 Sofpironium bromide
  DG00478 Oxybutynin
    D00465 Oxybutynin
    D00722 Oxybutynin chloride
  DG00479 Propiverine
    D08441 Propiverine
    D01007 Propiverine hydrochloride
  DG00480 Tolterodine
    D00646 Tolterodine
    D01148 Tolterodine tartrate
  DG00481 Solifenacin
    D08522 Solifenacin
    D01269 Solifenacin succinate
  D01103 Trospium chloride
  DG00482 Darifenacin
    D03654 Darifenacin
    D01699 Darifenacin hydrobromide
  DG00483 Fesoterodine
    D07226 Fesoterodine
    D08923 Fesoterodine fumarate
  D06273 Imidafenacin
  DG00867 Chlorpromazine
    D00270 Chlorpromazine
    D00789 Chlorpromazine hydrochloride
    D03274 Chlorpromazine hibenzate
    D04034 Chlorpromazine phenolphthalinate
    D09819 Chlorpromazine tannate
  D02212 Ipratropium bromide
  D01946 Oxitropium bromide
  D01929 Tiotropium bromide hydrate
  D08837 Aclidinium bromide
  DG01253 Umeclidinium
    D10180 Umeclidinium
    D10181 Umeclidinium bromide
  D07406 Pimethixene
  DG01141 Cyclopentolate
    D07759 Cyclopentolate
    D01002 Cyclopentolate hydrochloride
  DG01142 Homatropine
    C07814 Homatropine
    D01004 Homatropine hydrobromide
    D02070 Homatropine methylbromide
  D00397 Tropicamide
  D01875 Tiquizium bromide
  D00715 Methscopolamine bromide
  DG01255 Pipethanate
    D08384 Pipethanate
    D01521 Pipethanate hydrochloride
  DG01301 Benzetimide
    D07513 Benzetimide
    D03087 Benzetimide hydrochloride
  DG01745 Anticholinergic antiparkinson agent
    DG00851 Trihexyphenidyl
      D08638 Trihexyphenidyl
      D00787 Trihexyphenidyl hydrochloride
    DG00852 Biperiden
      D00779 Biperiden
      D02246 Biperiden hydrochloride
      D02247 Biperiden lactate
    DG00853 Metixene
      D08209 Metixene
      D01871 Methixene hydrochloride
    DG00854 Procyclidine
      D08425 Procyclidine
      D00782 Procyclidine hydrochloride
    DG00855 Profenamine
      D08426 Profenamine
      D01118 Profenamine hydrochloride
      D03276 Profenamine hibenzate
    DG00856 Dexetimide
      D03711 Dexetimide
      D07804 Dexetimide hydrochloride
    D07301 Phenglutarimide
    DG00857 Mazaticol
      D08157 Mazaticol
      D03264 Mazaticol hydrochloride hydrate
    D07302 Bornaprine
    DG00858 Tropatepine
      D07303 Tropatepine
      D08653 Tropatepine hydrochloride
    DG01252 Orphenadrine
      D08305 Orphenadrine
      D00774 Orphenadrine citrate
      D02599 Orphenadrine hydrochloride
    DG00859 Benzatropine
      D07511 Benzatropine
      D00778 Benztropine mesylate
    D04087 Ethybenztropine
    DG01272 Piroheptine
      D08395 Piroheptine
      D01231 Piroheptine hydrochloride
  D00232 Anisotropine methylbromide
  D00716 Clidinium bromide
  D01315 Methylbenactyzium bromide
  D01359 Etomidoline
  D01463 Diponium bromide
  D01491 Butropium bromide
  D01600 Diphenylpiperidinomethyldioxolan iodide
  D01815 Oxapium iodide
  D02417 Flutropium bromide
  D02876 Alvameline maleate
  D04057 Esoxybutynin chloride
  D04116 Eucatropine hydrochloride
  D09402 Darotropium bromide
DG01472 Dopamine agonist
  DG01467 Dopamine D1-receptor agonist
    DG00226 Fenoldopam
      D07946 Fenoldopam
      D00613 Fenoldopam mesylate
    DG03111 Mevidalen
      D11826 Mevidalen
      D11822 Mevidalen hydroxybenzoate
    D02775 Adrogolide hydrochloride
    D13239 Glovadalen
  DG01468 Dopamine D2-receptor agonist
    DG00833 Dihydroergotamine
      D07837 Dihydroergotamine
      D02211 Dihydroergotamine mesylate
      D07838 Dihydroergotamine tartrate
    DG00834 Ergotamine
      D07906 Ergotamine
      D00679 Ergotamine tartrate
    DG00453 Lisuride
      D08132 Lisuride
      D01462 Lisuride maleate
    DG00452 Bromocriptine
      D03165 Bromocriptine
      D00780 Bromocriptine mesylate
    DG00862 Ropinirole
      D08489 Ropinirole
      D00784 Ropinirole hydrochloride
    D00987 Cabergoline
    D05768 Rotigotine
    D04820 Lurasidone hydrochloride
    DG00454 Quinagolide
      D07217 Quinagolide
      D08457 Quinagolide hydrochloride
    D01348 Terguride
    DG01319 Lergotrile
      D04693 Lergotrile
      D04694 Lergotrile mesylate
    DG01326 Talipexole
      D08558 Talipexole
      D01505 Talipexole hydrochloride
    D05677 Quinelorane hydrochloride
    D05832 Sibenadet hydrochloride
  DG00213 Dopamine
    D07870 Dopamine
    D00633 Dopamine hydrochloride
  DG00222 Dopexamine
    D03891 Dopexamine
    D03892 Dopexamine hydrochloride
  DG00223 Ibopamine
    D04488 Ibopamine
    D08057 Ibopamine hydrochloride
  D00059 Levodopa
  DG00861 Pergolide
    D08339 Pergolide
    D00502 Pergolide mesylate
  DG00863 Pramipexole
    D05575 Pramipexole
    D00559 Pramipexole dihydrochloride
  DG00486 Apomorphine
    D07460 Apomorphine
    D02004 Apomorphine hydrochloride
  D07305 Piribedil
  D03214 Aplindore fumarate
  D03494 Ciladopa hydrochloride
  D05682 Quinpirole hydrochloride
  D12766 Razpipadon
  D11839 Foslevodopa
DG01497 Catechol O-methyltransferase inhibitor
  D00786 Tolcapone
  D00781 Entacapone
  DG00050 Phloroglucinol
    D00152 Phloroglucinol
    D08369 Polyphloroglucinol phosphate
  D01259 Flopropione
  D03241 Nitecapone
DG01964 Ergot alkaloid
  DG01963 Vasodilator, ergot alkaloid
    DG01977 Dihydroergotoxine
      D07839 Dihydroergotoxine
      D02268 Ergoloid mesylates
    DG00283 Nicergoline
      D01290 Nicergoline
      D08271 Nicergoline tartrate
    DG00284 Dihydroergocristine
      D07834 Dihydroergocristine
      D07833 Dihydroergocristine mesilate
    D07218 Metergoline
  DG01982 Antimigraine, ergot alkaloid
    DG00833 Dihydroergotamine
      D07837 Dihydroergotamine
      D02211 Dihydroergotamine mesylate
      D07838 Dihydroergotamine tartrate
    DG00834 Ergotamine
      D07906 Ergotamine
      D00679 Ergotamine tartrate
    DG00835 Methysergide
      D02357 Methysergide
      D00681 Methysergide maleate
    DG00453 Lisuride
      D08132 Lisuride
      D01462 Lisuride maleate
    D07585 Isopropylantipyrine, ergotamine tartrate and anhydrous caffeine
    D05829 Sergolexole maleate
  DG00445 Methylergometrine
    D08207 Methylergometrine
    D00680 Methylergonovine maleate
  DG00446 Ergometrine
    D07905 Ergometrine
    D01163 Ergonovine maleate
  DG00452 Bromocriptine
    D03165 Bromocriptine
    D00780 Bromocriptine mesylate
  D00987 Cabergoline
  DG00454 Quinagolide
    D07217 Quinagolide
    D08457 Quinagolide hydrochloride
  D01348 Terguride
  DG00861 Pergolide
    D08339 Pergolide
    D00502 Pergolide mesylate
  DG01319 Lergotrile
    D04693 Lergotrile
    D04694 Lergotrile mesylate
  DG01329 Dihydroergocryptine
    D07835 Dihydroergocryptine
    D07836 Dihydroergocryptine mesilate
  D02893 Amesergide
DG01490 Muscarinic cholinergic receptor agonist
  D00524 Carbachol
  DG00991 Bethanechol
    C06850 Bethanechol
    D01000 Bethanechol chloride
  DG00992 Pilocarpine
    D00525 Pilocarpine
    D02200 Pilocarpine hydrochloride
    D05478 Pilocarpine nitrate
    D08376 Pilocarpine borate
  D07349 Choline alfoscerate
  DG00993 Cevimeline
    D07667 Cevimeline
    D00661 Cevimeline hydrochloride
  DG03358 Aceclidine
    D02750 Aceclidine
    D13152 Aceclidine hydrochloride
  DG01133 Acetylcholine
    C01996 Acetylcholine
    D00999 Acetylcholine chloride
  DG01289 Carpronium
    D01175 Carpronium chloride
    D09752 Carpronium chloride hydrate
  DG01290 Methacholine
    C07471 Methacholine
    D04970 Methacholine chloride
  DG01291 Aclatonium
    C20131 Aclatonium
    D01955 Aclatonium napadisilate
  DG01300 Xanomeline
    D06330 Xanomeline
    D06331 Xanomeline tartrate
  DG03373 Direclidine
    D13221 Direclidine
    D13222 Direclidine citrate
  D02876 Alvameline maleate
  D05035 Milameline hydrochloride
  D05779 Sabcomeline hydrochloride
  D06000 Talsaclidine fumarate
  D06015 Tazomeline citrate
  D13252 Betovumeline
DG01595 Cholinesterase inhibitor
  DG01593 Acetylcholinesterase inhibitor
    D02565 Dimetacrine
    DG00982 Tacrine
      D08555 Tacrine
      D02068 Tacrine hydrochloride
    DG00983 Donepezil
      D07869 Donepezil
      D00670 Donepezil hydrochloride
    DG00984 Rivastigmine
      D03822 Rivastigmine
      D02558 Rivastigmine tartrate
    DG00985 Galantamine
      D04292 Galantamine
      D02173 Galantamine hydrobromide
    D09750 Ipidacrine hydrochloride hydrate
    DG03314 Benzgalantamine
      D12930 Benzgalantamine
      D12931 Benzgalantamine gluconate
    DG00987 Neostigmine
      D08261 Neostigmine
      D00995 Neostigmine bromide
      D00998 Neostigmine methylsulfate
    DG00988 Pyridostigmine
      C07410 Pyridostigmine
      D00487 Pyridostigmine bromide
    DG00989 Distigmine
      C16823 Distigmine
      D01228 Distigmine bromide
    DG00990 Ambenonium
      C07773 Ambenonium
      D01001 Ambenonium chloride
    DG01395 Itopride
      D08094 Itopride
      D02729 Itopride hydrochloride
    D08838 Acotiamide hydrochloride
    DG01131 Ecothiopate
      C06975 Echothiophate
      D02193 Echothiophate iodide
    D00667 Demecarium bromide
    DG01132 Physostigmine
      D00196 Physostigmine
      D02418 Physostigmine salicylate
      D03826 Physostigmine sulfate
    D00043 Isoflurophate
    D00994 Edrophonium chloride
    DG01379 Latrepirdine
      D09917 Latrepirdine
      D09918 Latrepirdine dihydrochloride
    DG03220 Buntanetap
      D12318 Buntanetap
      D12319 Buntanetap tartrate
    D03239 Ladostigil tartrate
    D03378 Caracemide
    D03751 Icopezil maleate
    D03791 Dichlorvos
    D06288 Velnacrine maleate
  DG01594 Butyrylcholinesterase inhibitor
    DG00984 Rivastigmine
      D03822 Rivastigmine
      D02558 Rivastigmine tartrate
    DG01395 Itopride
      D08094 Itopride
      D02729 Itopride hydrochloride
    D00043 Isoflurophate
DG01719 Parasympathomimetic agent
  DG00987 Neostigmine
    D08261 Neostigmine
    D00995 Neostigmine bromide
    D00998 Neostigmine methylsulfate
  DG00988 Pyridostigmine
    C07410 Pyridostigmine
    D00487 Pyridostigmine bromide
  DG00989 Distigmine
    C16823 Distigmine
    D01228 Distigmine bromide
  DG00990 Ambenonium
    C07773 Ambenonium
    D01001 Ambenonium chloride
  D00524 Carbachol
  DG00991 Bethanechol
    C06850 Bethanechol
    D01000 Bethanechol chloride
  DG00992 Pilocarpine
    D00525 Pilocarpine
    D02200 Pilocarpine hydrochloride
    D05478 Pilocarpine nitrate
    D08376 Pilocarpine borate
  D07349 Choline alfoscerate
  DG00993 Cevimeline
    D07667 Cevimeline
    D00661 Cevimeline hydrochloride
DG01498 NMDA receptor antagonist
  DG00292 Ifenprodil
    D08064 Ifenprodil
    D01445 Ifenprodil tartrate
  DG00796 Ketamine
    D08098 Ketamine
    D00711 Ketamine hydrochloride
  DG01829 Esketamine
    D07283 Esketamine
    D10627 Esketamine hydrochloride
  DG00860 Amantadine
    D07441 Amantadine
    D00777 Amantadine hydrochloride
  DG00986 Memantine
    D08174 Memantine
    D04905 Memantine hydrochloride
  DG00996 Acamprosate
    D07058 Acamprosate
    D02780 Acamprosate calcium
  DG00999 Methadone
    D08195 Methadone
    D02102 Methadone hydrochloride
  DG01002 Levomethadone
    D08121 Levomethadone
    D08122 Levomethadone hydrochloride
  DG01078 Dextromethorphan
    D03742 Dextromethorphan
    D00848 Dextromethorphan hydrobromide
    D03744 Dextromethorphan polistirex
  DG01379 Latrepirdine
    D09917 Latrepirdine
    D09918 Latrepirdine dihydrochloride
  DG01380 Tiletamine
    D08596 Tiletamine
    D06146 Tiletamine hydrochloride
  DG03176 Esmethadone
    D12214 Esmethadone
    D12215 Esmethadone hydrochloride
  D02410 Selfotel
  D02973 Aptiganel hydrochloride
  D03100 Besonprodil
  D03679 Delucemine hydrochloride
  D03746 Dextrorphan hydrochloride
  D03878 Dizocilpine maleate
  D04308 Gavestinel
  D04728 Licostinel
  D05145 Neramexane mesylate
  D05447 Perzinfotel
  D05453 Phencyclidine hydrochloride
  D05714 Remacemide hydrochloride
  D06204 Traxoprodil mesylate
  D11340 Rislenemdaz
  D12787 Onfasprodil
DG01565 GABA-B receptor agonist
  D00058 gamma-Aminobutyric acid
  D00241 Baclofen
  DG01354 Arbaclofen
    D09791 Arbaclofen
    D08861 Arbaclofen placarbil
DG01571 Nicotinic cholinergic receptor partial agonist
  DG00995 Varenicline
    D08669 Varenicline
    D06282 Varenicline tartrate
  DG01286 Sofinicline
    D09382 Sofinicline
    D09383 Sofinicline benzenesulfonate
  DG01287 Lobeline
    D02364 Lobeline
    D02202 Lobeline hydrochloride
    D08138 Lobeline sulfate
  DG01288 Pozanicline
    D09367 Pozanicline
    D09368 Pozanicline tartrate
  D08935 Ispronicline
  D08987 Rivanicline galactarate
DG01564 Opioid receptor agonist
  DG01563 mu-Opioid receptor agonist
    DG00791 Fentanyl
      D00320 Fentanyl
      D01399 Fentanyl citrate
      D10811 Fentanyl hydrochloride
    DG00792 Alfentanil
      D07122 Alfentanil
      D00835 Alfentanil hydrochloride
    DG00793 Sufentanil
      D05938 Sufentanil
      D00845 Sufentanil citrate
    DG00795 Remifentanil
      D08473 Remifentanil
      D01177 Remifentanil hydrochloride
    DG00810 Morphine
      D08233 Morphine
      D00842 Morphine sulfate
      D02271 Morphine hydrochloride hydrate
      D08234 Morphine tartrate
    DG00811 Hydromorphone
      D08047 Hydromorphone
      D00839 Hydromorphone hydrochloride
    DG00814 Dihydrocodeine
      D07831 Dihydrocodeine
      D01481 Dihydrocodeine phosphate
      D03825 Dihydrocodeine bitartrate
      D07832 Dihydrocodeine thiocyanate
    DG01343 Oxymorphone
      D08323 Oxymorphone
      D00844 Oxymorphone hydrochloride
    DG00816 Pethidine
      D08343 Pethidine
      D01383 Meperidine hydrochloride
    DG00818 Dextropropoxyphene
      D07809 Dextropropoxyphene
      D00482 Propoxyphene hydrochloride
      D05632 Propoxyphene napsylate
    DG00823 Tilidine
      D08597 Tilidine
      D06147 Tilidine hydrochloride
    DG00824 Tramadol
      D08623 Tramadol
      D01355 Tramadol hydrochloride
    DG00826 Tapentadol
      D06007 Tapentadol
      D10199 Tapentadol hydrochloride
    DG00999 Methadone
      D08195 Methadone
      D02102 Methadone hydrochloride
    DG01000 Levacetylmethadol
      D04716 Levomethadyl acetate
      D00840 Levomethadyl acetate hydrochloride
    DG01002 Levomethadone
      D08121 Levomethadone
      D08122 Levomethadone hydrochloride
    DG01003 Diamorphine
      D07286 Diamorphine
      D07810 Diacetylmorphine hydrochloride
    DG00090 Diphenoxylate
      D07861 Diphenoxylate
      D03860 Diphenoxylate hydrochloride
    DG03054 Difenoxin
      D03809 Difenoxin
      D11583 Difenoxin hydrochloride
    DG01074 Ethylmorphine
      D07929 Ethylmorphine
      D02205 Ethylmorphine hydrochloride hydrate
    DG01075 Hydrocodone
      D08045 Hydrocodone
      D03725 Hydrocodone bitartrate
      D04461 Hydrocodone polistirex
      D08046 Hydrocodone hydrochloride
    DG01076 Codeine
      C06174 Codeine
      D00195 Codeine
      D02101 Codeine phosphate
      D03579 Codeine polistirex
      D03580 Codeine sulfate
      D07740 Codeine hydrochloride
    D07557 O-Acetyldihydrocodeine hydrochloride
    DG01341 Levorphanol
      D08123 Levorphanol
      D00841 Levorphanol tartrate
    DG01339 Carfentanil
      D07620 Carfentanil
      D03405 Carfentanil citrate
    D03156 Brifentanil hydrochloride
    D04764 Lofentanil oxalate
    D04973 Methadyl acetate
    D05048 Mirfentanil hydrochloride
    D05217 Ocfentanil hydrochloride
    D06268 Trimeperidine
    D12660 Alphacetylmethadol
    D12661 Betacetylmethadol
    D12666 Alphameprodine
    D12667 Betameprodine
    D12668 Clonitazene
    D12669 Etonitazene
    D12674 Alphamethadol
    D12675 Betamethadol
    D12678 Alphaprodine
    D12679 Betaprodine
    D12680 Etoxeridine
    D12681 Hydroxypethidine
    D12682 Furethidine
    D12683 Piminodine
    D12685 Benzethidine
    D12686 Hydromorphinol
    D12687 Levophenacylmorphan
    D12688 Phenomorphan
    D12689 Methyldihydromorphine
    D12690 Metopon
    D12691 Methyldesorphine
    D12692 Norlevorphanol
    D12693 Phenampromide
    D12694 Diampromide
    D12696 Levomethorphan
    D12697 Morpheridin
    D13025 Properidine
  DG01562 kappa-Opioid receptor agonist
    D06405 Nalfurafine hydrochloride
    DG02914 Difelikefalin
      D11111 Difelikefalin
      D10890 Difelikefalin acetate
    DG01340 Eptazocine
      D07904 Eptazocine
      D01879 Eptazocine hydrobromide
    D04649 Ketazocine
    D05299 Oxilorphan
    D05646 Proxorphan tartrate
    D05907 Spiradoline mesylate
    D06395 Enadoline hydrochloride
  DG00813 Oxycodone
    D05312 Oxycodone
    D00847 Oxycodone hydrochloride
    D02175 Compound oxycodone
    D03783 Oxycodone terephthalate
    D05462 Oxycodone hydrochloride hydrate
  DG00819 Pentazocine
    D00498 Pentazocine
    D02111 Pentazocine lactate
    D02227 Pentazocine hydrochloride
  DG00821 Butorphanol
    D03197 Butorphanol
    D00837 Butorphanol tartrate
  DG00822 Nalbuphine
    D08246 Nalbuphine
    D00843 Nalbuphine hydrochloride
  DG00092 Loperamide
    D08144 Loperamide
    D00729 Loperamide hydrochloride
    D07113 Loperamide oxide
  D10403 Eluxadoline
  D03618 Cyclazocine
  D05007 Metkephamid acetate
  D05667 Quadazocine mesylate
  D07937 Etorphine
  D10436 Cebranopadol
  D12676 Isomethadone
  D12700 Acetorphine
DG01969 Racetam derivative, nootropic
  D01914 Piracetam
  D07346 Oxiracetam
  D01883 Aniracetam
  DG00981 Pramiracetam
    D08405 Pramiracetam
    D05592 Pramiracetam hydrochloride
    D05593 Pramiracetam sulfate
  D09830 Fasoracetam hydrate
  D13077 Plosaracetam
DG01971 Agents for narcolepsy
  DG00968 Methamphetamine
    D08187 Metamfetamine
    D02242 Methamphetamine hydrochloride
  D01296 Methylphenidate hydrochloride
  D00744 Pemoline
  D01832 Modafinil
  D03215 Armodafinil
DG03005 Serotonin-dopamine antagonist (SDA)
  D00426 Risperidone
  D01321 Zotepine
  DG00907 Paliperidone
    D05339 Paliperidone
    D05340 Paliperidone palmitate
  D02666 Iloperidone
  D13099 Milsaperidone
DG03200 Antipsychotic agent
  DG01905 Phenothiazine antipsychotics
    DG00867 Chlorpromazine
      D00270 Chlorpromazine
      D00789 Chlorpromazine hydrochloride
      D03274 Chlorpromazine hibenzate
      D04034 Chlorpromazine phenolphthalinate
      D09819 Chlorpromazine tannate
    DG00868 Levomepromazine
      D00403 Methotrimeprazine
      D01520 Levomepromazine hydrochloride
      D02248 Levomepromazine maleate
    DG00869 Promazine
      D08430 Promazine
      D00797 Promazine hydrochloride
    DG00870 Acepromazine
      D07065 Acepromazine
      D02604 Acepromazine maleate
    DG00871 Triflupromazine
      D00390 Triflupromazine
      D00800 Triflupromazine hydrochloride
    DG00872 Cyamemazine
      D07307 Cyamemazine
      D07756 Cyamemazine tartrate
    DG00873 Chlorproethazine
      D07308 Chlorproethazine
      D07685 Chlorproethazine hydrochloride
    D07865 Dixyrazine
    DG00874 Fluphenazine
      D07977 Fluphenazine
      D00791 Fluphenazine hydrochloride
      D00792 Fluphenazine enanthate
      D00793 Fluphenazine decanoate
      D02163 Fluphenazine maleate
    DG00875 Perphenazine
      D00503 Perphenazine
      D02037 Perphenazine maleate
      D04038 Perphenazine fendizoate
      D04965 Perphenazine hydrochloride
      D08341 Perphenazine decanoate
      D08342 Perphenazine enantate
    DG00876 Prochlorperazine
      D00493 Prochlorperazine
      D00479 Prochlorperazine maleate
      D02022 Prochlorperazine mesilate
      D02609 Prochlorperazine edisylate
    D09216 Thiopropazate
    DG00877 Trifluoperazine
      D08636 Trifluoperazine
      D00799 Trifluoperazine hydrochloride
      D01448 Trifluoperazine maleate
    DG00878 Acetophenazine
      C06807 Acetophenazine
      D00788 Acetophenazine maleate
    DG00879 Thioproperazine
      D08585 Thioproperazine
      D01447 Thioproperazine mesilate
    DG00880 Butaperazine
      D02642 Butaperazine
      D02643 Butaperazine maleate
    DG00881 Perazine
      D01412 Perazine maleate
      D01860 Perazine dimalonate
      D02608 Perazine fendizoate
    D01485 Propericiazine
    DG00882 Thioridazine
      D00373 Thioridazine
      D00798 Thioridazine hydrochloride
    DG00883 Mesoridazine
      D02671 Mesoridazine
      D00795 Mesoridazine besylate
    DG00884 Pipotiazine
      D08385 Pipotiazine
      D02680 Pipotiazine palmitate
    DG01102 Thiethylperazine
      D02354 Thiethylperazine
      D01130 Thiethylperazine maleate
      D02610 Thiethylperazine malate
    D02605 Methoxypromazine maleate
    D02607 Mepazine acetate
    D02644 Carphenazine maleate
    D02653 Cyclophenazine hydrochloride
    D02679 Piperacetazine
  DG01940 Butyrophenone derivative
    DG00885 Haloperidol
      D00136 Haloperidol
      D01898 Haloperidol decanoate
      D08035 Haloperidol lactate
    DG00886 Trifluperidol
      D02625 Trifluperidol
      D08637 Trifluperidol hydrochloride
    DG00887 Melperone
      D07309 Melperone
      D08172 Melperone hydrochloride
    DG00888 Moperone
      D02623 Moperone
      D01105 Moperone hydrochloride
    DG00889 Pipamperone
      D02622 Pipamperone
      D01482 Pipamperone hydrochloride
    DG00890 Bromperidol
      D01101 Bromperidol
      D02626 Bromperidol decanoate
    D02627 Benperidol
    D00308 Droperidol
    D02621 Fluanisone
    D01051 Spiperone
    D02035 Timiperone
    D02620 Azaperone
    D02628 Milenperone
    D02651 Cloroperone hydrochloride
    D02668 Lenperone
    D02686 Setoperone
    D03921 Duoperone fumarate
    D05495 Pirenperone
    D03666 Declenperone
  DG03064 Atypical antipsychotic
    D00283 Clozapine
    DG00898 Olanzapine
      D00454 Olanzapine
      D06623 Olanzapine pamoate
    DG00899 Quetiapine
      D08456 Quetiapine
      D00458 Quetiapine fumarate
    D00426 Risperidone
    DG00906 Aripiprazole
      D01164 Aripiprazole
      D10355 Aripiprazole cavoxil
      D10364 Aripiprazole lauroxil
      D10516 Aripiprazole hydrate
    DG00907 Paliperidone
      D05339 Paliperidone
      D05340 Paliperidone palmitate
    D02666 Iloperidone
    D01176 Blonanserin
    D02372 Perospirone hydrochloride hydrate
    D13099 Milsaperidone
  DG01941 Benzamide antipsychotic
    D01226 Sulpiride
    DG00900 Sultopride
      D08549 Sultopride
      D02208 Sultopride hydrochloride
    DG00901 Tiapride
      D08590 Tiapride
      D01522 Tiapride hydrochloride
    DG00902 Remoxipride
      D02682 Remoxipride
      D02683 Remoxipride hydrochloride
    D07310 Amisulpride
    D07311 Veralipride
    D07312 Levosulpiride
    D01468 Nemonapride
  DG01942 Iminobenzyl antipsychotic
    DG00905 Mosapramine
      D08235 Mosapramine
      D01548 Mosapramine hydrochloride
    DG01313 Clocapramine
      D07718 Clocapramine
      D02371 Clocapramine hydrochloride hydrate
    DG01312 Carpipramine
      D07623 Carpipramine
      D01449 Carpipramine maleate
      D02713 Carpipramine hydrochloride hydrate
DG03199 Antiepileptic agent
  DG02034 Carboxamide antiepileptic
    D00252 Carbamazepine
    D00533 Oxcarbazepine
    D05775 Rufinamide
    DG00848 Eslicarbazepine
      D09215 Eslicarbazepine
      D09612 Eslicarbazepine acetate
  D00354 Lamotrigine
  D00538 Zonisamide
  D07299 Lacosamide
  DG02038 Piracetam antiepileptic
    D00709 Levetiracetam
    D08879 Brivaracetam
    D05817 Seletracetam
  DG01569 AMPA receptor antagonist
    D00537 Topiramate
    DG01901 Perampanel
      D08964 Perampanel
      D10780 Perampanel hydrate
    D06656 Tezampanel
    D09035 Zonampanel
  DG02031 Hydantoin antiepileptic
    D00708 Ethotoin
    DG00846 Phenytoin
      D00512 Phenytoin
      D02103 Phenytoin sodium
    D00375 Mephenytoin
    DG00847 Fosphenytoin
      D07993 Fosphenytoin
      D02096 Fosphenytoin sodium
      D07595 Fosphenytoin sodium hydrate
    D02797 Albutoin
    D04982 Methetoin
  DG02037 GABA mimetic antiepileptic
    D00058 gamma-Aminobutyric acid
    D00535 Vigabatrin
    D05621 Progabide
    DG00850 Tiagabine
      D08588 Tiagabine
      D02097 Tiagabine hydrochloride
    DG01574 Calcium channel alpha-2 delta blocker
      DG01245 Gabapentin
        D00332 Gabapentin
        D09539 Gabapentin enacarbil
      D02716 Pregabalin
    D09569 Ezogabine
    D06181 Tolgabide
  DG02035 Fatty acid antiepileptic
    DG00849 Valproic acid
      D00399 Valproic acid
      D00304 Divalproex sodium
      D00710 Valproate sodium
      D08667 Calcium valproate
    D02766 Valpromide
    D02718 Valrocemide
    D04637 Isovaleramide
    D05033 Milacemide hydrochloride
  DG01904 Barbiturate antiepileptic
    D00700 Mephobarbital
    DG00845 Phenobarbital
      D00506 Phenobarbital
      D00701 Phenobarbital sodium
      D08356 Phenobarbital diethylamine
    D00474 Primidone
    D07298 Barbexaclone
    D01382 Metharbital
    D04077 Eterobarb
  DG02036 Benzodiazepine derivative, antiepileptic
    D00280 Clonazepam
    D01253 Clobazam
    D00531 Nitrazepam
  DG00920 Midazolam
    D00550 Midazolam
    D00696 Midazolam hydrochloride
    D05028 Midazolam maleate
  D00293 Diazepam
  D00365 Lorazepam
  DG02032 Oxazolidine antiepileptic
    D00495 Paramethadione
    D00392 Trimethadione
    D03838 Dimethadione
  DG02033 Succinimide antiepileptic
    D00539 Ethosuximide
    D00508 Phensuximide
    D00404 Methsuximide
  D01787 Sulthiame
  D05928 Stiripentol
  D01409 Acetylpheneturide
  D01731 Potassium bromide
  D02055 Sodium bromide
  D07583 Phenytoin and phenobarbital
DG01967 Antiparkinson agent
  D00059 Levodopa
  DG00452 Bromocriptine
    D03165 Bromocriptine
    D00780 Bromocriptine mesylate
  DG00861 Pergolide
    D08339 Pergolide
    D00502 Pergolide mesylate
  DG00862 Ropinirole
    D08489 Ropinirole
    D00784 Ropinirole hydrochloride
  DG00863 Pramipexole
    D05575 Pramipexole
    D00559 Pramipexole dihydrochloride
  D00987 Cabergoline
  DG00486 Apomorphine
    D07460 Apomorphine
    D02004 Apomorphine hydrochloride
  D05768 Rotigotine
  D00558 Carbidopa
  D01277 Droxidopa
  D11839 Foslevodopa
  DG03153 Foscarbidopa
    D12057 Foscarbidopa
    D11879 Foscarbidopa hydarate
  DG02909 COMT inhibitor
    D10293 Carbidopa, levodopa and entacapone
    D00786 Tolcapone
    D00781 Entacapone
    D10825 Opicapone
  D00253 Carbidopa hydrate and levodopa
  D02135 Levodopa and benserazide hydrochloride
  DG00860 Amantadine
    D07441 Amantadine
    D00777 Amantadine hydrochloride
  DG00864 Selegiline
    D03731 Selegiline
    D00785 Selegiline hydrochloride
  DG00865 Rasagiline
    D08469 Rasagiline
    D02562 Rasagiline mesylate
    D10829 Rasagiline tartrate
  DG01260 Safinamide
    D10158 Safinamide
    D10191 Safinamide mesylate
  DG00851 Trihexyphenidyl
    D08638 Trihexyphenidyl
    D00787 Trihexyphenidyl hydrochloride
  DG00852 Biperiden
    D00779 Biperiden
    D02246 Biperiden hydrochloride
    D02247 Biperiden lactate
  DG00857 Mazaticol
    D08157 Mazaticol
    D03264 Mazaticol hydrochloride hydrate
  DG01272 Piroheptine
    D08395 Piroheptine
    D01231 Piroheptine hydrochloride
  DG01613 Xantine-type antiparkinsonian agent
    D04641 Istradefylline
    D02964 Apaxifylline
DG01968 Antidementia agent
  DG00983 Donepezil
    D07869 Donepezil
    D00670 Donepezil hydrochloride
  DG00984 Rivastigmine
    D03822 Rivastigmine
    D02558 Rivastigmine tartrate
  DG00985 Galantamine
    D04292 Galantamine
    D02173 Galantamine hydrobromide
  DG00986 Memantine
    D08174 Memantine
    D04905 Memantine hydrochloride
  D10541 Aducanumab
  D11678 Lecanemab
  D11500 Donanemab
  DG03314 Benzgalantamine
    D12930 Benzgalantamine
    D12931 Benzgalantamine gluconate
  D11387 Memantine and donepezil
DG03344 AMPA receptor modulator
  D04131 Farampator
  D09931 Mibampator
  D12239 Pesampator
  D13050 Osavampator
DG01715 Drugs for nicotine dependence
  DG00994 Nicotine
    D03365 Nicotine
    D05156 Nicotine bitartrate
    D05157 Nicotine polacrilex
  DG00995 Varenicline
    D08669 Varenicline
    D06282 Varenicline tartrate
  D07770 Cytisinicline

Anti-allergic agent:
DG01557 Histamine receptor antagonist
  DG01482 Histamine receptor H1 antagonist
    DG00381 Thonzylamine
